# Yunis-Varon syndrome
KEGG disease H02127
Category: Congenital malformation

Yunis-Varon syndrome (YVS) is a rare autosomal recessive condition characterized by limb defects, ossification defects, generalized hypotrichosis and, frequently, a severe neonatal course. Frameshift and missense mutations of FIG4 in affected individuals from unrelated families have been identified. FIG4 encodes a phosphoinositide phosphatase required for regulation of PI(3,5)P2 levels, and thus endosomal trafficking and autophagy.

Genes
* FIG4 (FIG4 phosphoinositide 5-phosphatase)

Pathways
* Inositol phosphate metabolism (hsa00562)

Networks
* Lysosome (nt06551)

Classification
* Human diseases in ICD-11 classification > 20 Developmental anomalies > Multiple developmental anomalies or syndromes > LD24  Syndromes with skeletal anomalies as a major feature
* Pathway-based classification of diseases > Cellular processes > nt06551  Lysosome

Cross-references
* ICD-11: LD24.23
* MeSH: C536719
* OMIM: 216340

References
* Yunis E and Varon H. Cleidocranial dysostosis, severe micrognathism, bilateral absence of thumbs and first metatarsal bone, and distal aphalangia: a new genetic syndrome. Am J Dis Child 134:649-53 (1980) PMID:7395825
* Campeau PM et al. Yunis-Varon syndrome is caused by mutations in FIG4, encoding a phosphoinositide phosphatase. Am J Hum Genet 92:781-91 (2013) doi:10.1016/j.ajhg.2013.03.020
* Basel-Vanagaite L et al. Yunis-Varon syndrome: further delineation of the phenotype. Am J Med Genet A 146A:532-7 (2008) doi:10.1002/ajmg.a.32135
